XIAP-CASP7 apoptosis regulatory complex
Organism: Homo sapiens
Complex Portal accession: CPX-23940
Also called: IAP3-CASP7 complex; BIRC4-CASP7 complex; XIAP-MCH3 complex; API3-CASP7 complex
Assembly: Heterotetramer

XIAP binds CASP7 preventing execution of apoptotic programs, particularly when CASP3 (P42574) is deficient and CASP7 is essential. Disruption of this complex restores CASP7 activity and promotes cell death. Alterations in apoptotic pathways have been implicated in several diseases, including cancer, autoimmune diseases, and developmental disorders.

Properties: CASP7’s substrate-binding pocket is formed by four surface loops (L1-L4), with the catalytic dyad residues Cys-186 and His-144 positioned at its base. Binding of the XIAP fragment fully occupies the pocket, blocking substrate entry. Key XIAP residues, Leu-141 and Asp-148, extend into the pocket and form specific contacts with surrounding CASP7 residues, serving as the anchoring residues for the hydrophobic and hydrophilic contact regions, respectively. Additionally, Val1-46 is also likely for XIAP interaction with CASP7 since it closely stacks against Leu-141 and several residues on CASP7.

Gene Ontology: negative regulation of apoptotic process (GO:0043066); protease inhibitor complex (GO:0097179)

Components:
1. CASP7 processed chain (Caspase-7, UniProt P55210-PRO_0000004617), 1 copy
2. CASP7 processed chain (Caspase-7, UniProt P55210-PRO_0000004619), 1 copy
3. XIAP (E3 ubiquitin-protein ligase XIAP, UniProt P98170), 2 copies

EC: 2.3.2.27
Reactome: R-HSA-114308
PDB structures: 1KMC, 1I51, 1I4O
hu.MAP: huMAP3_05615.1
Evidence: physical interaction evidence used in manual assertion (ECO:0000353); intact:EBI-1030903
References: PMID 11257230